# Kikkanol C
KEGG compound C17605

[Properties]
Formula: C15H24O3
Exact mass: 252.1725
Mol weight: 252.35

[Cross-references]
PubChem: 96023950
ChEBI: 81211
KNApSAcK: C00030611
NIKKAJI: J1.075.877G
